MNXR161437: Phospholipid: diacylglycerol acyltransferase (16:1(9Z)/14:0/18:2(9Z,12Z))

Reaction: 1,2-Diacyl-sn-glycerol(16:1(9Z)/14:0) (MNXM1091519) + Phosphatidylcholine(16:0/18:2(9Z,12Z)) (MNXM1093722) = 1-16:0-2-lysophosphatidylcholine (MNXM1091649) + Triacylglycerol (16:1(9Z)/14:0/18:2(9Z,12Z)) (MNXM1094188)
Not balanced or not checked.
Compounds:
- 1,2-Diacyl-sn-glycerol(16:1(9Z)/14:0) (MNXM1091519; biggM:12dgr1619Z140)
- Phosphatidylcholine(16:0/18:2(9Z,12Z)) (MNXM1093722; biggM:pc160182n6)
- 1-16:0-2-lysophosphatidylcholine (MNXM1091649; biggM:1agpc160)
- Triacylglycerol (16:1(9Z)/14:0/18:2(9Z,12Z)) (MNXM1094188; biggM:tag1619Z140182n6)

The same reaction in each source database:
- BiGG PLDAGAT_HDE_MYRS_LNA_PC_2_c (Phospholipid: diacylglycerol acyltransferase (16:1(9Z)/14:0/18:2(9Z,12Z))): 1-16:0-2-lysophosphatidylcholine + Triacylglycerol (16:1(9Z)/14:0/18:2(9Z,12Z)) = 1,2-Diacyl-sn-glycerol(16:1(9Z)/14:0) + Phosphatidylcholine(16:0/18:2(9Z,12Z))
